MNXR142527: Model-specific reaction, involved in the elongation of fatty acids

Reaction: trans-2-C22-CoA + H2O = 3-hydroxy-C22-CoA
Not balanced or not checked.
Compounds:
- trans-2-C22-CoA (MNXM13076; seedM:cpd16839)
- H2O (WATER; mnx:WATER), H2O, charge 0, SMILES [H]O[H]
- 3-hydroxy-C22-CoA (MNXM8113; seedM:cpd16773)

The same reaction in each source database:
- ModelSEED rxn13167 (Model-specific reaction, involved in the elongation of fatty acids; Uelo_5): 3-hydroxy-C22-CoA = H2O + trans-2-C22-CoA
